# ZNF3 (zinc finger protein 3)

Organism: Homo sapiens
Source: CollecTRI2
Regulator class: DNA-binding transcription factor
Content: signed links from curated resources and from text mining of abstracts (ExTRI2); counts in brackets are statements of an increase or a decrease

Activated targets (5):
- TWIST1 (twist family bHLH transcription factor 1): ExTRI2; PMID 36789689
- TNF (tumor necrosis factor): ExTRI2; PMID 36958446
- MMP1 (matrix metallopeptidase 1): ExTRI2; PMID 36789689
- IL6 (interleukin 6): ExTRI2; PMID 36958446
- AKT1 (AKT serine/threonine kinase 1): ExTRI2; PMID 36958446
